Ibotenic acid
KEGG compound C10600

Properties
  Formula: C5H6N2O4
  Exact mass: 158.0328
  Mol weight: 158.11

Classification
  Natural toxins > Fungal toxins > Mushroom toxins > Others

Cross-references
  CAS: 2552-55-8
  PubChem: 12783
  ChEBI: 5854
  KNApSAcK: C00002345
  NIKKAJI: J7.613I
